# GW 3965
KEGG compound C15631

## Properties
Formula: C33H31ClF3NO3
Exact mass: 581.1945
Mol weight: 582.0524

## Cross-references
CAS: 405911-09-3
PubChem: 17396621
ChEBI: 79995
PDB-CCD: 965[PDBj]
NIKKAJI: J2.039.239H
